Relations of Homo sapiens beta-N-acetylneuraminyl-2,3-beta-D-galactosyl-1,3-(beta-N-acetylneuraminyl-2,6)-N-acetyl-D-galactosaminyl group in HumanCyc, through Pathway Commons
The pairs below are inferred automatically from reactions and complexes. Any citations are for those, not for the pair itself.

beta-N-acetylneuraminyl-2,3-beta-D-galactosyl-1,3-(beta-N-acetylneuraminyl-2,6)-N-acetyl-D-galactosaminyl group is produced from CMP-N-acetyl-beta-neuraminate(2-); alpha-N-acetylneuraminyl-2,3-beta-D-galactosyl-1,3-N-acetyl-D-galactosaminyl group.